impaired, Learning and memory leads to Parkinsonian motor deficits
Key event relationship 3079, AOP-Wiki
Upstream event: impaired, Learning and memory
Downstream event: Parkinsonian motor deficits

Part of:
- Neuron defect induced early behavioral change (AOP 471)